doxepin
Type: chemical
Organism: Homo sapiens
Identifier: CHEBI:4710

Targets:
1. doxepin (chemical) down-regulates the activity of SLC6A4 by chemical inhibition. PMID 9537821